L-isoleucine biosynthesis I (from threonine)

Organism: Arabidopsis thaliana
Source: AraCyc 15.0

Identifier: ILEUSYN-PWY
Pathway class: L-isoleucine Biosynthesis
Part of: superpathway of L-isoleucine biosynthesis I; superpathway of branched chain amino acid biosynthesis; superpathway of isoleucine and valine biosynthesis
Evidence: author statement, experimental
References: PMID 7767237, 12427039, 16594052, 12068099, 12228340

Summary:
All three branched-chain amino acids, leucine, isoleucine and valine, are essential amino acids, which human and animals must obtain from their diet. The biosynthesis pathways in plants are largely inferred from microbial pathways. Valine and leucine are both derived from pyruvate. Their biosynthesis shares the same initial steps. On the other hand, isoleucine is derived from threonine. However, the isoleucine biosynthesis pathway is almost parallel to valine biosynthesis, except for its first step which involves a threonine deaminase. These two pathways share four common enzymes, each enzyme has dual substrate specificity.

Many steps in the branched-chain amino acid biosynthesis pathways are commercially significant targets for herbicides. They include threonine deaminase, acetolactate synthase, and ketol-acid reductoisomerase. 

This pathway occurs in plastids.

Steps:
1. L-threonine => (2Z)-2-aminobut-2-enoate + H2O + H+ (RXN-15122)
   part of the overall reaction L-threonine => 2-oxobutanoate + ammonium
   enzyme: threonine deaminase, encoded by AT3G10050.1; cofactors: pyridoxal 5'-phosphate; activated by Li+, L-valine (allosteric), Na+, K+, ammonium; inhibited by Mg2+, L-isoleucine (allosteric), Ca2+; Km L-threonine 7900 µM; evidence: experimental, PMID 12427039
2. (2Z)-2-aminobut-2-enoate => 2-iminobutanoate (RXN-15121; spontaneous)
   part of the overall reaction H2O + 1-aminocyclopropane-1-carboxylate => ammonium + 2-oxobutanoate
   enzyme: 1-aminocyclopropane-1-carboxylate deaminase, encoded by AT1G48420.1; evidence: computational
3. H+ + 2-iminobutanoate + H2O => 2-oxobutanoate + ammonium (EC 3.5.99; RXN-15123; spontaneous)
   part of the overall reaction H2O + 1-aminocyclopropane-1-carboxylate => ammonium + 2-oxobutanoate
   enzyme: 1-aminocyclopropane-1-carboxylate deaminase, encoded by AT1G48420.1; evidence: computational
   follows step 1
4. H+ + pyruvate + 2-oxobutanoate => (S)-2-aceto-2-hydroxybutanoate + CO2 (EC 2.2.1.6; ACETOOHBUTSYN-RXN)
   enzyme: acetolactate synthase, encoded by AT3G48560.1; evidence: experimental, PMID 8177214, 16594052
   follows step 1
5. H+ + (S)-2-aceto-2-hydroxybutanoate + NADPH => (R)-2,3-dihydroxy-3-methylpentanoate + NADP+ (EC 1.1.1.86; ACETOOHBUTREDUCTOISOM-RXN)
   no enzyme is linked to this step in the database
6. (R)-2,3-dihydroxy-3-methylpentanoate => (S)-3-methyl-2-oxopentanoate + H2O (EC 4.2.1.9; DIHYDROXYMETVALDEHYDRAT-RXN)
   enzyme: dihydroxyacid dehydratase, encoded by AT3G23940.1; evidence: author statement
7. L-glutamate + (S)-3-methyl-2-oxopentanoate <=> L-isoleucine + 2-oxoglutarate (EC 2.6.1.42; BRANCHED-CHAINAMINOTRANSFERILEU-RXN)
   enzyme: branched-chain-amino-acid transaminase, encoded by AT3G05190.1, AT5G27410.2; evidence: computational
   enzyme: branched-chain-amino-acid transaminase, encoded by Atbact-5 (AT5G65780.1); located in chloroplast; evidence: experimental, PMID 12068099
   enzyme: branched-chain amino acid aminotransferase, encoded by Atbcat-1 (AT1G10060.2); located in mitochondrion; evidence: experimental, PMID 15821880, 12088099
   enzyme: branched-chain amino acid aminotransferase, encoded by Atbcat-2 (AT1G10070.1), Atbcat-3 (AT3G49680.1); located in chloroplast; evidence: experimental, PMID 12068099

Genes (10): OMR1, D-CDES, CSR1, AT3G23940, AT3G05190, ATBCAT-5, BCAT-1, BCAT-2, AT5G27410, BCAT3
